RAC1: pathway-derived functional interactions
Reactome functional interaction network. Organism: Homo sapiens.

RAC1 acts on [activation, catalysis] MAP3K1, MAPK10, MAPK8.
RAC1 acts on [activation, predicted] MAP2K1.
RAC1 acts on [activation, same complex, same reaction, shared input] NCF2.
RAC1 acts on [activation, same complex, shared input] ARFIP2, BRK1, CYFIP2, IQGAP3, NCKAP1, PLD2, WASF2.
RAC1 acts on [activation] ABI2, ACTN1, ACTN3, AKT1, ARHGAP35, CDK4, CDK5R1, CTTN, DOK2, EXOC1, EXOC2, EXOC3, EXOC4, EXOC5, EXOC6, EXOC7, EXOC8, HEL-S-105, KLHL20, MAP2K2, MAP2K4, MAP2K7, MAP3K11, MAP3K9, MAPK11, MAPK14, MAPK9, MYO1C, PIP5K1A, PIP5K1B, PIP5K1C, PLCB2, RALA, RPS6KB1, SPTAN1, STAT3, STAT5A, WASF1.
RAC1 acts on [catalysis, same complex, shared input] ACTB, ACTG1, ACTR2, MAP3K3.
RAC1 acts on [catalysis, same reaction] MYH9.
RAC1 acts on [catalysis] ACTA1, ACTA2, ACTBL2, ACTC1, ACTG2, LIMK1, MAP3K2, MAP3K4, MAP3K5, MAP3K6, MYH10, MYH11, MYH14, MYL12A, MYL12B, MYL6, MYL9, RRAS.
RAC1 acts on and is acted on by [activation, catalysis, same complex, shared input] ARHGEF7, NCK1, NCK2, PAK2, PAK3.
RAC1 acts on and is acted on by [activation, catalysis] BCAR1, CRK, GAB1.
RAC1 acts on and is acted on by [activation, same complex, shared input] ABI1, PAK4, PAK5, PAK6.
RAC1 acts on and is acted on by [activation] ARHGAP5, GIT2, ITGB1, MUSK, PDGFB, PDGFRB, WASL.
RAC1 inhibits (-) [inhibition] ARR3, ARRB2, MEN1, TBXA2R.
RAC1 inhibits (-) and is acted on by [activation, inhibition, same complex, shared input] PIK3CA, PIK3R1.
RAC1 inhibits (-) and is acted on by [activation, inhibition] DNM1.
RAC1 is acted on by [activation, catalysis, inhibition, same complex, shared input] PAK1.
RAC1 is acted on by [activation, catalysis, same complex, shared input] DCC, DOCK1, EFNB2, EFNB3, ELMO1, EPHB4, FYN, NTN1, PTK2, SOS1, SRC, TRIO.
RAC1 is acted on by [activation, catalysis, same reaction] ABL1.
RAC1 is acted on by [activation, catalysis] ABR, ARHGAP9, ARHGEF1, ARHGEF2, ARHGEF4, ARHGEF6, CHN1, CHN2, CRKL, KALRN, MCF2, NGEF, NRAS, PREX1, PREX2, RALBP1, RASGRF2, TIAM2, YES1.
RAC1 is acted on by [activation, same complex, same reaction, shared input] IQGAP1.
RAC1 is acted on by [activation, same complex, shared input] DOCK2, DOCK6, DVL2, JAK2, WNT5A.
RAC1 is acted on by [activation, same reaction] HRAS, RACGAP1.
RAC1 is acted on by [activation] AGRN, APC, ARAP1, ARAP2, ARFGAP1, ARFGAP3, ARHGAP1, ARHGAP17, ARHGAP6, ARHGEF25, ASAP1, BCR, CACNA1A, CAPN1, CXCL12, CXCR4, DAG1, DEF6, DKFZP686F1789, DKFZP686N1969, DMD, DOCK7, DVL1, DVL3, EDN1, EDNRA, EFNA1, EGF, EGFR, EPHA2, EPS8, FN1, FZD2, GNAI1, GNAI2, GNAI3, GNAO1, GNAZ, GNB1, GNG2, GNGT1, IL1RAP, IL1RL1, IL33, ILK, IRAK1, IRAK4, ITGA5, KRAS, LAMA3, LAMA5, LAMC1, LAMC2, MYD88, NGF, NGFR, PAFAH1B1, PIK3C2G, PRKCA, PTP4A1, PTP4A3, RAP1GDS1, RASGRF1, RHOG, ROR2, S1PR1, S1PR3, SDC4, SPATA13, TRAF6, UNC5A.
RAC1 is acted on by [catalysis, same complex, shared input] EPHB6, GIT1, GRAP2, GRB2, LAT, LCP2, MET, PLCG1, PLCG2, SHC1, SRGAP2.
RAC1 is acted on by [catalysis] AKAP13, ARHGAP15, ARHGAP20, ARHGAP22, ARHGAP23, ARHGAP27, ARHGAP30, ARHGAP31, ARHGAP39, ARHGAP4, ARHGAP44, ARHGAP45, ARHGEF11, ARHGEF12, ARHGEF16, ARHGEF17, ARHGEF18, ARHGEF19, ARHGEF26, ARHGEF3, ARHGEF5, ARHGEF9, BDNF, BLNK, BTK, CD247, CD28, CD3G, CD80, CD86, DOCK3, ECT2, ELMO2, FAM13A, FAM13B, FARP2, FCGR1A, FCGR2A, FCGR3A, FGD1, FGD2, FGD3, FGD4, FGD5, GNA13, GRIK1, GRIK2, GRIK3, GRIK4, GRIK5, GRIN1, GRIN2A, GRIN2B, GRIN2C, GRIN2D, GRIN3A, HAP1, HGF, HSP90AA1, HTT, IGHG1, IGHG2, IGHG3, IGHG4, IGHV, IGHV1-2, IGHV1-46, IGHV1-69, IGHV2-5, IGHV2-70, IGHV3-11, IGHV3-13, IGHV3-23, IGHV3-30, IGHV3-33, IGHV3-48, IGHV3-53, IGHV3-7, IGHV3-9, IGHV4-34, IGHV4-39, IGHV4-59, IGHV7-81, IGKC, IGKV1-12, IGKV1-16, IGKV1-17, IGKV1-33, IGKV1-39, IGKV1-5, IGKV1D-12, IGKV1D-16, IGKV2-29, IGKV2-30, IGKV2D-28, IGKV2D-30, IGKV2D-40, IGKV3-11, IGKV3-15, IGKV3-20, IGKV3D-20, IGKV4-1, IGKV5-2, IGLC1, IGLC2, IGLC3, IGLC6, IGLC7, IGLV, IGLV1-40, IGLV1-44, IGLV1-47, IGLV1-51, IGLV2-11, IGLV2-14, IGLV2-23, IGLV2-8, IGLV3-1, IGLV3-19, IGLV3-21, IGLV3-25, IGLV3-27, IGLV6-57, IGLV7-43, ITSN1, KDR, LCK, LYN, MAPK1, MAPK3, MCF2L, NET1, NTRK2, OBSCN, PLEKHG2, PLEKHG5, PLEKHG6, PXN, ROBO1, SH3BP1, SHB, SLIT2, SOS2, SRGAP3, SWAP70, SYDE2, SYK, TAGAP, V1-11, V1-13.
RAC1 is acted on by [catalysis] V1-16, V1-20, V1-3, V1-5, V1-7, V1-9, V2-11, V2-15, V2-17, V2-19, V2-8, V3-2, V3-3, V3-4, V4-1, V4-2, V4-6, V5-1, V5-4, V5-6, VEGFA.
RAC1 is acted on by [expression control] E2F1.
RAC1 is functionally linked, without direction, to [activation, catalysis, inhibition, same complex, shared input] EFNB1, EPHB1, EPHB2, VAV1, VAV2, VAV3.
RAC1 is functionally linked, without direction, to [activation, catalysis, inhibition] TIAM1.
RAC1 is functionally linked, without direction, to [activation, inhibition, same complex, same reaction] CALM3.
RAC1 is functionally linked, without direction, to [activation, inhibition] ARF6, CDH1, CDH2, CTNNA1, CTNNB1, CTNND1, JUP.
RAC1 is functionally linked, without direction, to [catalysis, inhibition, same complex, shared input] EPHB3.
RAC1 is functionally linked, without direction, to [same complex, same reaction, shared input] BAIAP2.
RAC1 is functionally linked, without direction, to [same complex, shared input] ABLIM1, ABLIM2, ABLIM3, ACTR3, ARHGDIB, ARPC1A, ARPC1B, ARPC2, ARPC3, ARPC4, ARPC5, CAV1, CCM2, CDC42BPA, CLIP1, CYBA, CYBB, CYFIP1, DLG4, DOCK11, DOCK9, FES, FMNL1, FZD7, GARRE1, IQGAP2, KIF14, KIF5A, KLC1, KLC2, KTN1, MAP2K3, NCF1, NCF4, NCKAP1L, NISCH, NOX1, NOX3, NOXA1, NOXO1, NRP1, PARD6A, PIR, PKN1, PKN2, PLD1, PLXNA1, PLXNA2, PLXNA3, PLXNA4, PLXNB1, PRC1, RND1, SEMA3A, SEMA4D.
RAC1 is functionally linked, without direction, to [same reaction, shared input] CDC42.
RAC1 is functionally linked, without direction, to [same reaction] C2CD5, DAPP1, GNA11, GNA14, GNA15, GNAQ, MAP3K7, MAP4K1, MYO5A, NHERF1, RAB10, RAB11A, RAB13, RAB14, RAB8A, RHOQ.
RAC1 is functionally linked, without direction, to [shared input] ARF1, HEL-S-275.
RAC1 is inhibited by (-) [activation, inhibition] RHOA.
RAC1 is inhibited by (-) [inhibition, same complex, shared input] ARHGDIA, CIT.
RAC1 is inhibited by (-) [inhibition] CDKN1B, NF2, NME1, PPP1CB, PPP1R12A, PPP1R12B.